Potassium
Cavia porcellus, Comparative Toxicogenomics Database, MeSH D011188

Interactions in context:
- ABCC9 protein results in increased transport of Potassium (PMID 10835035)
- KCNJ11 protein results in increased transport of Potassium (PMID 10835035)
- Barium inhibits the reaction [KCNJ12 protein results in increased transport of Potassium] (PMID 11283229)
- KCNJ12 protein results in increased transport of Potassium (PMID 11283229)
- Barium inhibits the reaction [KCNJ2 protein results in increased transport of Potassium] (PMID 11283229)
- KCNJ2 protein results in increased transport of Potassium (PMID 11283229)
- Barium inhibits the reaction [KCNJ4 protein results in increased transport of Potassium] (PMID 11283229)
- KCNJ4 protein results in increased transport of Potassium (PMID 11283229)
- KCNJ8 protein results in increased transport of Potassium (PMID 10835035)
